D-Aldonolactone
KEGG compound C16830

## Reactions
- D-Aldose + NAD+ <=> D-Aldonolactone + NADH + H+ (R02847, EC 1.1.1.121)

## Comment
- Generic compound in reaction hierarchy

## Cross-references
- PubChem: 96023354
- NIKKAJI: J1.174F
